Relations of Homo sapiens MIRLET7G in Comparative Toxicogenomics Database, through Pathway Commons
Gene-to-gene relations here were derived automatically, often by joining two papers through a shared chemical. They need not mean that one gene acts on the other.

MIRLET7G controls expression of ATM [PMID 25972194]; CHEK1 [PMID 25972194]; H2AX [PMID 25972194]; IL6 [PMID 30172002].
MIRLET7G has its expression controlled by LIN28B [PMID 30172002].
MIRLET7G is affected by 17beta-estradiol [PMID 22403704, 36828454]; 2,3,7,8-tetrachlorodibenzodioxine [PMID 30096437]; Arsenic Trioxide [PMID 22072212]; Mercury [PMID 26252056]; Silver [PMID 24974767]; all-trans-retinoic acid [PMID 23903816]; amphotericin B [PMID 28534445]; arsenite(3-) [PMID 22728250]; bisphenol A [PMID 22403704]; cadmium atom [PMID 22562489]; cadmium dichloride [PMID 20145152]; doxorubicin [PMID 35134991]; formaldehyde [PMID 21147603]; hydrogen peroxide [PMID 25972194, 26339600]; hydroquinone [PMID 28733890]; methamidophos [PMID 30602960]; paracetamol [PMID 27397436, 28545106]; paraquat [PMID 25314302].